MNXR94707: 1-acylglycerophosphoethanolamine O-acyltransferase (18:1(9Z)/18:3(5Z,12Z,15Z))

Reaction: Pinolenyl-coa + 1-Acyl-sn-glycero-3-phosphoethanolamine (18:1(9Z)) = Phosphatidylethanolamine (18:1(9Z)/18:3(5Z,9Z,12Z)) + CoA
Not balanced or not checked.

The same reaction in each source database:
- BiGG 1AGPEAT1819Z1835Z9Z12Z (1-acylglycerophosphoethanolamine O-acyltransferase (18:1(9Z)/18:3(5Z,12Z,15Z))): Coenzyme A + Phosphatidylethanolamine (18:1(9Z)/18:3(5Z,9Z,12Z)) = 1-Acyl-sn-glycero-3-phosphoethanolamine (18:1(9Z)) + Pinolenyl-coa
- ModelSEED rxn35152 (1-acylglycerophosphoethanolamine O-acyltransferase (18:1(9Z)/18:3(5Z,12Z,15Z)); R_1AGPEAT1819Z1835Z9Z12Z): 1-Acyl-sn-glycero-3-phosphoethanolamine (18:1(9Z)) + pinolenyl-coa = CoA + phosphatidylethanolamine (18:1(9Z)/18:3(5Z,9Z,12Z))
